Phosphatidylethanolamine Biosynthesis PE(11D5/13D5) (SMP0030333, PW031215)

Organism: Homo sapiens
Category: Metabolite Pathway / Metabolic

Reactions and transport:
1. Ethanolamine + Adenosine triphosphate => Adenosine diphosphate + Hydrogen Ion + O-Phosphoethanolamine; catalysed by Choline kinase alpha (CHKA); EC 2.7.1.82
2. Cytidine triphosphate + O-Phosphoethanolamine => CDP-Ethanolamine + Pyrophosphate; catalysed by Ethanolamine-phosphate cytidylyltransferase (PCYT2); EC 2.7.7.14
3. CDP-Ethanolamine + DG(11D5/13D5/0:0) => Cytidine monophosphate + PE(11D5/13D5); catalysed by Choline/ethanolaminephosphotransferase 1 (CEPT1)
4. PC(11D5/13D5) + L-Serine => PS(11D5/13D5) + Choline; catalysed by Phosphatidylserine synthase 1 (PTDSS1); EC 2.7.8.-
5. PS(11D5/13D5) => Carbon dioxide + PE(11D5/13D5); catalysed by Phosphatidylserine decarboxylase proenzyme (PISD)

Linked pathways:
Phosphatidylcholine Biosynthesis via PC(11D5/13D5)

Proteins:
Phosphatidylserine synthase 1 (PTDSS1, P48651); Phosphatidylserine decarboxylase proenzyme (PISD, Q9UG56); Ethanolamine-phosphate cytidylyltransferase (PCYT2, Q99447); Choline/ethanolaminephosphotransferase 1 (CEPT1, Q9Y6K0); Choline kinase alpha (CHKA, P35790)

Metabolites:
Adenosine diphosphate; Adenosine triphosphate; CDP-Ethanolamine; Carbon dioxide; Choline; Cytidine monophosphate; Cytidine triphosphate; DG(11D5/13D5/0:0); Ethanolamine; Hydrogen Ion; L-Serine; O-Phosphoethanolamine; PC(11D5/13D5); PE(11D5/13D5); PS(11D5/13D5); Pyrophosphate

Description:
Phosphatidylethanolamines (PE) are a class of phospholipids that incorporate a phosphoric acid headgroup into a diacylglycerol backbone. They are the second most abundant phospholipid in eukaryotic cell membranes, and contrary to phosphatidylcholine, it is concentrated with phosphatidylserine in the cell membrane's inner leaflet. In Homo sapiens, there exist two phosphatidylethanolamine biosynthesis pathways. In the visualization, all enzymes that are dark green in colour are membrane-localized. The first pathway synthesizes phosphatidylethanolamine from ethanolamine via the Kennedy pathway. First, the cytosol-localized enzyme choline/ethanolamine kinase catalyzes the conversion of choline into phosphocholine. Second, choline-phosphate cytidylyltransferase, localized to the endoplasmic reticulum membrane, catalyzes the conversion of phosphocholine to CDP-choline. Last, choline/ethanolaminephosphotransferase catalyzes phosphatidylcholine biosynthesis from CDP-choline. It requires either magnesium or manganese ions as cofactors. Phosphatidylethanolamine is also synthesized from phosphatidylserine at the mitochondrial inner membrane by phosphatidylserine decarboxylase. Phosphatidylserine, itself, is synthesized using a base-exchange reaction with phosphatidylcholine. This reaction is catalyzed by phosphatidylserine synthase which is located in the endoplasmic reticulum membrane.

References:
PMID 22791820, PMID 10893425, PMID 19915674, PMID 1618328, PMID 16554811, PMID 15489334, PMID 9083101, PMID 14702039